MNXR123138: serine--tRNA ligase

Reaction: diphosphate + an L-seryl-[tRNAsec] + AMP = ATP + L-serine + a tRNAsec
Not balanced or not checked.
Compounds:
- diphosphate (MNXM11; chebi:33019), HO7P2, charge -3, SMILES [H]OP(=O)([O-])OP(=O)([O-])[O-]
- an L-seryl-[tRNAsec] (MNXM163837; metacycM:L-seryl-SEC-tRNAs), C31H40N12O23P3*, charge -2, SMILES [*]OP(=O)([O-])OC[C@H]1O[C@@H](N2C=CC(N)=NC2=O)[C@H](O)[C@@H]1OP(=O)([O-])OC[C@H]1O[C@@H](N2C=CC(N)=NC2=O)[C@H](O)[C@@H]1OP(=O)([O-])OC[C@H]1O[C@@H](N2C=NC3=C(N)N=CN=C32)[C@H](OC(=O)[C@@H]([NH3+])CO)[C@@H]1O
- AMP (MNXM728294; chebi:456215), C10H12N5O7P, charge -2, SMILES NC1=NC=NC2=C1N=CN2[C@@H]1O[C@H](COP(=O)([O-])[O-])[C@@H](O)[C@H]1O
- ATP (MNXM3; chebi:30616), C10H12N5O13P3, charge -4, SMILES NC1=NC=NC2=C1N=CN2[C@@H]1O[C@H](COP(=O)([O-])OP(=O)([O-])OP(=O)([O-])[O-])[C@@H](O)[C@H]1O
- L-serine (MNXM737787; chebi:33384), C3H7NO3, charge 0, SMILES [NH3+][C@@H](CO)C(=O)[O-]
- a tRNAsec (MNXM96150; metacycM:tRNA-Sec), C28H34N11O21P3*, charge -3, SMILES [*]OP(=O)([O-])OC[C@H]1O[C@@H](N2C=CC(N)=NC2=O)[C@H](O)[C@@H]1OP(=O)([O-])OC[C@H]1O[C@@H](N2C=CC(N)=NC2=O)[C@H](O)[C@@H]1OP(=O)([O-])OC[C@H]1O[C@@H](N2C=NC3=C(N)N=CN=C32)[C@H](O)[C@@H]1O
EC numbers: 6.1.1.11 (serine--tRNA ligase)

The same reaction in each source database:
- MetaCyc RXN0-2161: a tRNAsec + L-serine + ATP => an L-seryl-[tRNAsec] + diphosphate + AMP
